Genus beta HPV E6 bind MAML1 to inhibit NOTCH signaling
Manipulation of Epithelial Differentiation by HPV Oncoproteins. Elizabeth A. White. Viruses. 2019 Apr;11(4):369. PMC6549445, Figure 2

Genus beta HPV E6 bind MAML1 to inhibit NOTCH signaling. A schematic of activated NOTCH signaling in the absence (A) and presence (B) of genus beta HPV E6. Upon activation of the NOTCH signaling pathway, proteolytic cleavage of NOTCH releases the NOTCH intracellular domain (ICD), which can translocate to the nucleus. It displaces transcriptional repressors and forms a transcriptionally active complex including NOTCH, MAML1, and RBP-J. Genus beta HPV E6 bind to an LxxLL motif present in the MAML1 C-terminus. The oncoprotein does not disrupt formation of the transcription complex but does inhibit NOTCH signaling.

Possible Homo sapiens genes, matched automatically to the figure's text: NOTCH3, NOTCH1, NOTCH2, RBPJ, NOTCH4
